# 3-Oxoisoapionate
KEGG compound C22220
Also called: 2,4-Dihydroxy-2-(hydroxymethyl)-3-oxobutanoate

Properties
* Formula: C5H8O6
* Exact mass: 164.0321
* Mol weight: 164.11

Reactions
* D-Apionate + NAD+ <=> 3-Oxoisoapionate + NADH + H+ (R12503, EC 1.1.1.421)
* 3-Oxoisoapionate <=> L-Erythrulose + CO2 (R12609, EC 4.1.1.120)
* ATP + 3-Oxoisoapionate <=> ADP + 3-Oxoisoapionate 4-phosphate (R12616, EC 2.7.1.231)

Cross-references
* PubChem: 405226411
